Possible Homo sapiens genes, matched automatically to the figure's text: RASA1, RGS6, FBP1, FOLR1, FOLR2, FUBP1, RAB14, SHBG, CCHCR1, GIP, GNAI2, C1QTNF1, UGP2, MPG, SMS, TBX4, SEPHS1, PDSS1

Caption: Enzymes activities and expression heatmap of genes related to the carbon metabolism pathway in cucumber leaves under CO2 enrichment. Solid blue arrows: carbohydrate synthesis pathway or substance transport; dashed blue arrows: carbohydrate catabolism pathway; pink boxes: key enzymes in metabolic pathways; red arrows: enzyme activity increased; and heatmap: expression of genes coding the key enzymes (FC ≥ 1.5). PGA, 3-phosphoglycerate; GAP, glyceraldehyde 3-phosphate; FBP, glyceraldehyde 3-phosphate; F6P, fructose 6-phosphate; SBP, glyceraldehyde 3-phosphate; RuBP, Ribulose-1,5-bisphosphate; G6P, glucose 6-phosphate; G1P, Glucose 1-phosphate; ADPG, Adenosine 5′-Diphosphoglucose; DHAP, dihydroxyacetone phosphate; GAP, glyceraldehyde 3-phosphate; UDPG, uridine diphosphate glucose
Paper: An Analysis of the Mechanism About CO2 Enrichment Promoting Carbohydrate Metabolism in Cucumber (Cucumis sativus L.) Leaves. Yanling Li, et al. Int J Mol Sci. 2024 Oct;25(20). PMC11508717, F4
Pathway figure: Enzymes activities and expression heatmap of genes related to the carbon metabolism pathway in cucumber leaves under CO2 enrichment
